Functions and mechanisms of actions of bone marrow-derived mesenchymal stromal cells (BM-MSCs), secretomes, and exosomes in necrotizing enterocolitis (NEC)
Bone marrow-derived mesenchymal stromal cells in necrotizing enterocolitis treatment: a narrative review. Andrea Tomaselli, et al. Front Pediatr. 2025;13(NA). PMC12350335, F1

Functions and mechanisms of actions of bone marrow-derived mesenchymal stromal cells (BM-MSCs), secretomes, and exosomes in necrotizing enterocolitis (NEC). BM-MSCs act by activating transforming growth factor beta (TGF-β2), which, in a paracrine manner, triggers cyclooxygenase 2 (COX2), zonula occludens 1 (ZO-1) and occludin, thereby promoting the restoration of tight junctions. BM-MSCs impairs TLR4 pathway signaling thus interfering with NEC development. The secretome secretes a variety of bioactive molecules, including anti-inflammatory cytokines such as tumor necrosis factor β1 (TNF-β1), interleukin 13 (IL-13), and neurotrophin 3, which contribute to immune modulation. It also includes growth factors with potent regenerative and pro-angiogenetic properties, such as vascular endothelial growth factor (VEGF), insulin-like growth factor-1 (IGF-1), basic fibroblast growth factor (bFGF), hepatocyte growth factor (HGF), and epidermal growth factor (EGF). All these factors collectively enhance angiogenesis, epithelial repair, mucosal regeneration, and cell survival. Exosomes contribute to NEC protection by modulating the Wnt/β-catenin signaling pathway and improving intestinal permeability and gut barrier function by reducing the levels of FD-70 (70 kDa FITC-Dextran). Created with BioRender.com
